EC 2.1.1.274: salicylate carboxymethyltransferase

Reaction catalysed:
- salicylate + S-adenosyl-L-methionine = methyl salicylate + S-adenosyl-L-homocysteine
Other names: salicylate O-methyltransferase
Comments:
- The enzyme, which is found in flowering plants, also has the activity of EC 2.1.1.273.
- Formerly EC 2.1.1.n9.
Class: Transferases (EC 2.-.-.-) > Transferring one-carbon groups (EC 2.1.-.-) > Methyltransferases (EC 2.1.1.-)
Rhea reactions: salicylate + S-adenosyl-L-methionine = methyl salicylate + S-adenosyl-L-homocysteine (RHEA:36095)
Cofactors recorded on its proteins: Mg(2+) (1)
Pathways recorded on its proteins:
- Aromatic compound metabolism (2)

Swiss-Prot proteins (5 in 4 organisms):
- Arabidopsis thaliana (Mouse-ear cress): BSMT1 (Q6XMI3)
- Clarkia breweri (Fairy fans) (Eucharidium breweri): SAMT (Q9SPV4)
- Petunia hybrida (Petunia): BSMT1 (Q84UB5), BSMT2 (Q84UB4)
- Zea mays (Maize): AAMT3 (D9J100)
